Aldoifosfamide <=> Carboxyifosfamide
KEGG reaction R08292

[Equation]
Aldoifosfamide <=> Carboxyifosfamide

[Compounds]
  Aldoifosfamide (C16556, C7H15Cl2N2O3P)
  Carboxyifosfamide (C16557, C7H15Cl2N2O4P)

[Substrate-product pairs]
  Aldoifosfamide / Carboxyifosfamide (RC00080)

[Pathways]
  Drug metabolism - cytochrome P450 (map00982)

[Comment]
  unclear reaction
  possibly similar to R08282 or R08283
